YNCD0007C (SGD:S000006770)
GO-CAM causal activity model. Organism: Saccharomyces cerevisiae S288C.

Annotated activities:
- YNCD0007C acts in translational elongation [curator inference: PMID 9023104]
- YNCD0007C has triplet codon-amino acid adaptor activity [match to sequence model: PMID 9023104]
Other statements:
- YNCD0007C (located in cytosol) [curator inference: PMID 9023104]